MNXR148768: UDP-alpha-D-galactose:N-acetyl-beta-D-glucosaminylglycopeptide 4-beta-galactosyltransferase

Reaction: UDP (MNXM1102128) + beta-D-Galactosyl-1,4-N-acetyl-beta-D-glucosaminylglycopeptide (MNXM164595) = UDP-alpha-D-galactose (MNXM1104754) + N-Acetyl-beta-D-glucosaminyl-glycopeptide (MNXM63459)
Not balanced or not checked.
Compounds:
- UDP (MNXM1102128; chebi:58223), C9H11N2O12P2, charge -3, SMILES O=C1C=CN([C@@H]2O[C@H](COP(=O)([O-])OP(=O)([O-])[O-])[C@@H](O)[C@H]2O)C(=O)N1
- beta-D-Galactosyl-1,4-N-acetyl-beta-D-glucosaminylglycopeptide (MNXM164595; keggC:C04818), C14H24NO11*, charge 0, SMILES [*]O[C@@H]1O[C@H](CO)[C@@H](O[C@@H]2O[C@H](CO)[C@H](O)[C@H](O)[C@H]2O)[C@H](O)[C@H]1NC(C)=O
- UDP-alpha-D-galactose (MNXM1104754; chebi:66914), C15H22N2O17P2, charge -2, SMILES O=C1C=CN([C@@H]2O[C@H](COP(=O)([O-])OP(=O)([O-])O[C@H]3O[C@H](CO)[C@H](O)[C@H](O)[C@H]3O)[C@@H](O)[C@H]2O)C(=O)N1
- N-Acetyl-beta-D-glucosaminyl-glycopeptide (MNXM63459; keggC:C04502), C8H14NO6*, charge 0, SMILES [*]O[C@@H]1O[C@H](CO)[C@@H](O)[C@H](O)[C@H]1NC(C)=O
EC numbers: 2.4.1.38 (beta-N-acetylglucosaminylglycopeptide beta-1,4-galactosyltransferase)

The same reaction in each source database:
- KEGG R04495 (UDP-alpha-D-galactose:N-acetyl-beta-D-glucosaminylglycopeptide 4-beta-galactosyltransferase): UDP-alpha-D-galactose + N-Acetyl-beta-D-glucosaminyl-glycopeptide <=> UDP + beta-D-Galactosyl-1,4-N-acetyl-beta-D-glucosaminylglycopeptide
- ModelSEED rxn03100 (UDPgalactose:N-acetyl-beta-D-glucosaminylglycopeptide beta-1,4-galactosyltransferase; R04495; UDP-alpha-D-galactose:N-acetyl-beta-D-glucosaminylglycopeptide 4-beta-galactosyltransferase; UDPgalactose:N-acetyl-beta-D-glucosaminylglycopeptide): UDP-galactose + N-Acetyl-beta-D-glucosaminyl-glycopeptide = UDP + beta-D-Galactosyl-1,4-N-acetyl-beta-D-glucosaminylglycopeptide
